Enzyme: phosphoribosylamine---glycine ligase
EC 6.3.4.13
Class: Ligases > Forming carbon-nitrogen bonds > Other carbon-nitrogen ligases
Systematic name: 5-phospho-D-ribosylamine:glycine ligase (ADP-forming)
Also called: phosphoribosylglycinamide synthetase; glycinamide ribonucleotide synthetase; phosphoribosylglycineamide synthetase; glycineamide ribonucleotide synthetase; 2-amino-N-ribosylacetamide 5'-phosphate kinosynthase; 5'-phosphoribosylglycinamide synthetase; GAR

Reaction
- ATP + 5-phospho-D-ribosylamine + glycine = ADP + phosphate + N1-(5-phospho-D-ribosyl)glycinamide

Reactions in KEGG
- ATP + 5-Phosphoribosylamine + Glycine <=> ADP + Orthophosphate + 5'-Phosphoribosylglycinamide (R04144)

Substrates
- ATP; 5-phospho-D-ribosylamine; glycine

Products
- ADP; phosphate; N1-(5-phospho-D-ribosyl)glycinamide

Pathways
- Purine metabolism (map00230)
- Metabolic pathways (map01100)
- Biosynthesis of secondary metabolites (map01110)

Orthologs
- phosphoribosylamine---glycine ligase (purD, K01945): Arabidopsis PUR2; E. coli purD
- phosphoribosylamine--glycine ligase / phosphoribosylglycinamide formyltransferase / phosphoribosylformylglycinamidine cyclo-ligase (GART, K11787): human GART
- fusion protein PurCD (purCD, K13713)
- phosphoribosylamine--glycine ligase / phosphoribosylformylglycinamidine cyclo-ligase (ADE5, K11788): budding yeast ADE57

History
- EC 6.3.4.13 created 1961 as EC 6.3.1.3, transferred 1972 to EC 6.3.4.13, modified 2000

References
- GOLDTHWAIT DA et al. On the mechanism of synthesis of glycinamide ribotide and its formyl derivative. J Biol Chem 221:569-77 (1956) PMID:13357451
- HARTMAN SC and BUCHANAN JM. Biosynthesis of the purines. XXII. 2-Amino-N-ribosylacetamide-5'-phosphate kinosynthase. J Biol Chem 233:456-61 (1958) PMID:13563520
